Regulog: CadR - Corynebacteriaceae
Species: Corynebacteriaceae
Database: RegPrecise 3
Biological process: Cadmium resistance
Effector: Cadmium, ion (Cd2+)
Regulator family: ArsR
Regulator type: Transcription factor
Regulation mode: repressor
Genomes: Corynebacterium efficiens YS-314 (2 genes); Corynebacterium glutamicum ATCC 13032 (2 genes); Corynebacterium jeikeium K411 (2 genes); Corynebacterium urealyticum DSM 7109 (2 genes); Corynebacterium aurimucosum ATCC 700975 (2 genes); Corynebacterium amycolatum SK46 (2 genes); Corynebacterium kroppenstedtii DSM 44385 (2 genes)
Most common sites: TTCAGCACATGCTGAC, GTCAGCACCTGGTGTA, GTCAGCATATGCTGAC, TTCAGCAACAGCTGTA, TTCAGCGCATGCTGAC, TTCAGCGCATTTTGAA

Regulated gene orthologs, most conserved first:
- cadR (Predicted cadmium resistance transcriptional regulator CdrR, ArsR family): 7 of 7 genomes (CE0009, cg1032, jk1437, cur_0636, cauri_2487, CORAM0001_0475, ckrop_1433)
- cadA (Predicted cadmium-transporting ATPase): 5 of 7 genomes (CE0010, jk1438, cur_0635, cauri_2488, CORAM0001_0474)
- cadD (Predicted permease, cadmium resistance protein): 2 of 7 genomes (cg1033, ckrop_1434)
